# PELI2 (pellino E3 ubiquitin protein ligase family member 2)

Organism: Homo sapiens
Source: UbiBrowser, known E3 ligase substrates

E3 family: HECT

Substrates (1):
- IRAK1 (interleukin 1 receptor associated kinase 1): Pellino 2 Is Critical for IL-1- and LPS-induced Lys-63- and Lys-48-linked IRAK1 Ubiquitination; PMID 17997719, 22669975
